beta-D-glucopyranoside, 2-[[[(1-hydroxy-6-oxo-2-cyclohexen-1-yl)carbonyl]oxy]methyl]phenyl (cpd23766) in ModelSEED biochemistry

formula C20H24O10, charge 0, mass 424.0; SMILES O=C1CCC=CC1(O)C(=O)OCc1ccccc1O[C@@H]1O[C@H](CO)[C@@H](O)[C@H](O)[C@H]1O; InChIKey CZDNLUMNELLDDD-QZFWYPLZSA-N

Synonyms: salicortin

MetaCyc CPD-13173

Formed in:
- 2-cyclohexene-1-carboxylic acid, 1-hydroxy-6-oxo-, (2-hydroxyphenyl)methyl ester + Glucose => H2O + beta-D-glucopyranoside, 2-[[[(1-hydroxy-6-oxo-2-cyclohexen-1-yl)carbonyl]oxy]methyl]phenyl (rxn22709)
- beta-D-Glucose + 2-cyclohexene-1-carboxylic acid, 1-hydroxy-6-oxo-, (2-hydroxyphenyl)methyl ester => H2O + beta-D-glucopyranoside, 2-[[[(1-hydroxy-6-oxo-2-cyclohexen-1-yl)carbonyl]oxy]methyl]phenyl (rxn37150)
- UDP-glucose + 2-cyclohexene-1-carboxylic acid, 1-hydroxy-6-oxo-, (2-hydroxyphenyl)methyl ester => UDP + H+ + beta-D-glucopyranoside, 2-[[[(1-hydroxy-6-oxo-2-cyclohexen-1-yl)carbonyl]oxy]methyl]phenyl (rxn59748)